YNCJ0019C (SGD:S000006773)
Organism: Saccharomyces cerevisiae S288C
Type: Gene Ontology causal activity model

Annotated activities:
- YNCJ0019C acts in translational elongation [PMID 9023104]
- YNCJ0019C has triplet codon-amino acid adaptor activity [PMID 9023104]
Other statements:
- YNCJ0019C (located in cytosol) [PMID 9023104]